MNXR175996: RXN-11349.c

Reaction: 2 a nascent peptidoglycan dimer (E. faecium, tetrapeptide) + 3 H2O = 4 D-alanine + di-trans,octa-cis-undecaprenyl diphosphate + a peptidoglycan tetramer with an L,D cross-link (Enterococcus faecium)
Not balanced or not checked.
EC numbers: 3.4.16.-

The same reaction in each source database:
- ModelSEED rxn21660 (RXN-11349.c): 3 H2O + 2 a peptidoglycan dimer (tetrapeptide) = 4 D-Alanine + Bactoprenyl diphosphate + a peptidoglycan tetramer with L,D cross-links (L-lys-D-Asn-L-Lys)
- ModelSEED rxn21661 (RXN-11349.e): 3 H2O + 2 a peptidoglycan dimer (tetrapeptide) = 4 D-Alanine + Bactoprenyl diphosphate + a peptidoglycan tetramer with L,D cross-links (L-lys-D-Asn-L-Lys)
